A compound

Properties
- Formula: K2HPO4
- Exact mass: 173.8887
- Mol weight: 174.18

The compound described above: Potassium dibasic phosphate
KEGG compound C13197

Comment
- Same as: D02403

Cross-references
- CAS: 7758-11-4
- PubChem: 585941
- ChEBI: 131527
- J-GLOBAL: J43.941J
